Reaction: diphosphate (MNXM11) + (+)-copalol (MNXM97627) = (+)-copalyl diphosphate (MNXM738940) + H2O (WATER)
Mass and charge balanced.
Compounds:
- diphosphate (MNXM11; chebi:33019), HO7P2, charge -3, SMILES [H]OP(=O)([O-])OP(=O)([O-])[O-]
- (+)-copalol (MNXM97627; chebi:76943), C20H34O, charge 0, SMILES C=C1CC[C@H]2C(C)(C)CCC[C@]2(C)[C@H]1CC/C(C)=C/CO
- (+)-copalyl diphosphate (MNXM738940; chebi:58635), C20H33O7P2, charge -3, SMILES C=C1CC[C@H]2C(C)(C)CCC[C@]2(C)[C@H]1CC/C(C)=C/COP(=O)([O-])OP(=O)([O-])[O-]
- H2O (WATER; mnx:WATER), H2O, charge 0, SMILES [H]O[H]

The same reaction in each source database:
- MetaCyc: (+)-copalyl diphosphate + H2O = (+)-copalol + diphosphate
- Rhea: (+)-copalyl diphosphate + H2O = (+)-copalol + diphosphate
- ModelSEED: H2O + Copalyl diphosphate = PPi + H+ + (+)-copalol

Names: (+)-copalol synthase; RXN-12986.c
EC numbers: 3.1.7; 3.1.7.-; 4.2.3.-
Source identifiers: MetaCyc RXN-12986, Rhea 40007, ModelSEED rxn23289
MetaNetX MNXR117834
